A biochemical reaction

Equation:
L-Glutamate + NADP+ + H2O <=> 2-Oxoglutarate + Ammonia + NADPH + H+

Compounds:
- H2O (C00001, H2O)
- NADPH (C00005, C21H30N7O17P3)
- NADP+ (C00006, C21H29N7O17P3)
- Ammonia (C00014, NH3)
- L-Glutamate (C00025, C5H9NO4)
- 2-Oxoglutarate (C00026, C5H6O5)
- H+ (C00080, H)

Substrate-product pairs:
- NADPH / NADP+ (RC00001)
- L-Glutamate / 2-Oxoglutarate (RC00006)
- Ammonia / L-Glutamate (RC02799)

Pathways:
- Arginine biosynthesis (map00220)
- Alanine, aspartate and glutamate metabolism (map00250)
- Nitrogen metabolism (map00910)
- Metabolic pathways (map01100)
- Microbial metabolism in diverse environments (map01120)
- Carbon metabolism (map01200)

Modules:
- Methylaspartate cycle (M00740)

This reaction is L-glutamate:NADP+ oxidoreductase (deaminating).
KEGG reaction R00248

Enzymes:
- 2.6.1.54 pyridoxamine-phosphate transaminase (EC 1.4.1.13)
- glutamate dehydrogenase [NAD(P)+] (EC 1.4.1.3)
- glutamate dehydrogenase (NADP+) (EC 1.4.1.4)

Orthologs:
- glutamate dehydrogenase (NAD(P)+) (GLUD1_2, gdhA, K00261): human GLUD1, GLUD2; Arabidopsis GDH3, GDH2, GDH1
- glutamate dehydrogenase (NADP+) (gdhA, K00262): budding yeast GDH3, GDH1; Arabidopsis AT1G51720; E. coli gdhA
- glutamate synthase (NADPH) large chain (gltB, K00265): E. coli gltB
- glutamate synthase (NADPH) small chain (gltD, K00266): E. coli gltD

Comment:
- NADH (ec 1.4.1.3, see R00243)
- two-step reaction (see R13716+R13715)

Cross-references:
- RHEA: 11615
